MNXR160635: Phytoceramide Transport, Endoplasmatic Reticulum

Reaction: Phytoceramide (MNXM742038) [side 1] = Phytoceramide (MNXM742038) [side 2]
Mass and charge balanced. Transport between compartments.
Compounds:
- Phytoceramide (MNXM742038; biggM:phcrm_hs), C19H38NO4*, charge 0, SMILES [*]C(=O)NC(CO)[C@H](O)C(O)CCCCCCCCCCCCCC

The same reaction in each source database:
- BiGG PHCRMter (Phytoceramide Transport, Endoplasmatic Reticulum): Phytoceramide [endoplasmic reticulum] = Phytoceramide [cytosol]
- BiGG PHCRMtg (Phytoceramide Transport, Golgi Apparatus): Phytoceramide [Golgi] = Phytoceramide [cytosol]
